A KEGG ortholog group

[Pathways]
- IgSF CAM signaling (map04517)

[Diseases]
- Syndromic intellectual developmental disorder (H02463)

[Functional classification]
- KEGG Orthology (KO) > Brite Hierarchies > Protein families: genetic information processing > Membrane trafficking
- Membrane trafficking > Endocytosis > Bin/Amphiphysin/Rvs (BAR) family proteins > I-BAR proteins

The ortholog described above: metastasis suppressor protein 1
KEGG ortholog K20128
Symbol: MTSS1

[Genes in model organisms]
- Homo sapiens (human): MTSS2, MTSS1
- Mus musculus (house mouse): Mtss1, Mtss2
- Drosophila melanogaster (fruit fly): mim
- Caenorhabditis elegans (nematode): M04F3.5
- Rattus norvegicus (rat): Mtss2, Mtss1
- Danio rerio (zebrafish): mtss1, mtss1la, mtss2b

[References]
- Cao M et al. Dimerization is necessary for MIM-mediated membrane deformation and endocytosis. Biochem J 446:469-75 (2012) doi:10.1042/BJ20120329
